Organism: Homo sapiens
Source: CORUM
Cell line: HEK293 cells; LA-N-5 cells
Purification: anti tag coimmunoprecipitation; surface plasmon resonance; confocal microscopy
Reference: PMID 17325034

Subunits (2):
- RARG (retinoic acid receptor gamma): Retinoic acid receptor gamma
- SRC (SRC proto-oncogene, non-receptor tyrosine kinase): Proto-oncogene tyrosine-protein kinase Src

Complex: RARG-SRC complex
Results suggest that ligand-dependent signaling of the RARgamma involves SRC (c-SRC) and that SRC kinase is necessary for retinoic acid-induced neuritogenesis of neuroblastoma cells.
Synonyms: NR1B3-SRC1 complex
Functions: nucleus; cytoplasm; regulation of DNA-templated transcription; cellular response to hormone stimulus; cellular response to retinoic acid
Drugs: Using BIAcore experiments, it was shown that tretinoin (all-trans retinoic acid; atRA) and alitretinoin (9-cis retinoic acid) activate the interaction of RARG with SRC (PMID: 17325034). The clinically approved drugs both, dasatinib and bosutinib, are Src/Abl kinase inhibitor drugs and induce anti-inflammatory macrophages by inhibiting the salt-inducible kinases (PMID: 24692691; 25351958). Dasatinib potently inhibits the proliferation of many Triple-negative breast cancer (TNBC) cell lines. Bosutinib reduced the efficacy of Dasatinib in triple-negative breast cancer cell lines (PMID: 24692691).
